RHEA:73779: preechinulin + dimethylallyl diphosphate = tardioxopiperazine A + diphosphate

Left side:
- preechinulin: CHEBI:193003; formula C19H23N3O2, charge 0; SMILES C=CC(C)(C)c1[nH]c2ccccc2c1C[C@@H]1NC(=O)[C@H](C)NC1=O
- dimethylallyl diphosphate [prenyl diphosphate(3−)]: CHEBI:57623; formula C5H9O7P2, charge -3; SMILES CC(C)=CCOP(=O)([O-])OP(=O)([O-])[O-]
Right side:
- tardioxopiperazine A: CHEBI:193007; formula C24H31N3O2, charge 0; SMILES C=CC(C)(C)c1[nH]c2ccc(CC=C(C)C)cc2c1C[C@@H]1NC(=O)[C@H](C)NC1=O
- diphosphate [diphosphate(3−)]: CHEBI:33019; formula HO7P2, charge -3; SMILES O=P([O-])([O-])OP(=O)([O-])O
Reaction SMILES (left to right): C=CC(C)(C)C1=C(C[C@@H]2NC(=O)[C@H](C)NC2=O)C2=CC=CC=C2N1.CC(C)=CCOP(=O)([O-])OP(=O)([O-])[O-]>>C=CC(C)(C)C1=C(C[C@@H]2NC(=O)[C@H](C)NC2=O)C2=CC(CC=C(C)C)=CC=C2N1.O=P([O-])([O-])OP(=O)([O-])O
Status: approved, chemically balanced.

Enzymes curated in Swiss-Prot (3 proteins, 3 organisms):
- Aspergillus ruber (Eurotium rubrum): echPT2, Echinulin prenyltransferase 2 (A0A2D1VNM2; physiological direction left-to-right; experimental; PMID:29072465, PMID:33381959)
- Aspergillus ruber (strain CBS 135680): echPT2, Echinulin prenyltransferase 2 (A0A017SPL2; physiological direction left-to-right; experimental; PMID:29072465, PMID:33381959)
- Aspergillus cristatus (Chinese Fuzhuan brick tea-fermentation fungus) (Eurotium cristatum): criF, Prenyltransferase criF (A0A1E3B0S1; physiological direction left-to-right; by similarity)

Literature: PMID:29072465, PMID:33381959
